SNU23 (SGD:S000002256)
GO-CAM causal activity model. Organism: Saccharomyces cerevisiae S288C.

Annotated activities:
- SNU23 acts in mRNA splicing, via spliceosome [PMID 10449419]
- SNU23 has zinc ion binding [PMID 30358795]
Other statements:
- SNU23 (part of U4/U6 x U5 tri-snRNP complex) [PMID 10377396]